PLCH2 (1-phosphatidylinositol 4,5-bisphosphate phosphodiesterase eta-2, O75038), Homo sapiens
============================================================

Lipid metabolism enzyme curated in SwissLipids (SLP:000001755). Curated reactions: 1.

1. H2O + 1,2-diacyl-sn-glycero-3-phospho-1D-myo-inositol-4,5-bisphosphate => 1D-myo-inositol 1,4,5-trisphosphate + 1,2-diacyl-sn-glycerol + H+ (RHEA:33180)